Organism: Escherichia coli K-12 MG1655
General function: transmembrane transport
Specific function: Involved in the export and assembly of FimA fimbrial subunits across the outer membrane.

## Gene Ontology
Function: cell outer membrane; fimbrial usher porin activity; integral component of membrane; pilus assembly; transmembrane transport

Protein: Outer membrane usher protein FimD (fimD, b4317, UniProt P30130)